Pathway figure: Schematic diagram illustrating the mediators involved in the adaptation to ROS stress and cell death induced by avocatin B and AraC in AML cells co-cultured with BM adipocytes
Paper: Inhibition of FAO in AML co-cultured with BM adipocytes: mechanisms of survival and chemosensitization to cytarabine. Yoko Tabe, et al. Sci Rep. 2018;8:16837. PMC6237992, F5
Text mining of the figure suggests these Mus musculus genes: Mtor, Atf4, fa

Caption: Schematic diagram illustrating the mediators involved in the adaptation to ROS stress and cell death induced by avocatin B and AraC in AML cells co-cultured with BM adipocytes. (A) Energetic stress triggered by the inhibition of FAO with avocatin B increases ROS and promotes activation of AMPK pathway that represses mTOR, which results in cytotoxicity and cell growth inhibition. (B) In the adipocyte-abundant BM microenvironment, the adaptive mechanisms upon FAO inhibition by avocatin B, including increase of FA (fatty adic) uptake, upregulation of glycolysis, and positive modification of mTOR signaling might contribute to survival of AML. In turn, AraC combination with avocatin B might associate with heightened ROS induction. Avocatin B also upregulates stress induced ATF4 in AML cells co-cultured with BM adipocytes. FAO inhibition which suppressed oxidative phosphorylation resulted in sensitization to AraC. These findings and our results indicate that the increased dependence on FAO metabolism of the AraC exposed AML cells might be responsible for a synergistic apoptotic effect of avocatin B with AraC under conditions of adipocyte co-cultures. Indeed, we observed that avocatin B and AraC combination treatment increased ROS production only in adipocyte co-cultured AML cells but not in mono-cultured cells. FFA; free fatty acid.
